Possible Homo sapiens genes, matched automatically to the figure's text: PAM, LRIT1, SHCBP1, LYST, MTPN, HLA-DQA2

Caption: The biosynthesis pathways of pigments. (a) Proposed synthesis pathway of anthocyanins and flavonols. (b) Proposed synthesis pathway of xanthophylls and carotenes. Phenylalanine ammonia‐lyase (PAL), cinnamate‐4‐hydroxylase (C4H), 4‐coumarate CoA ligase 4 (4CL), chalcone synthase (CHS), chalcone isomerase (CHI), flavanone 3‐hydroxylase (F3H), dihydroflavonol 4‐reductase (DFR), anthocyanidin synthase (ANS), acyltransferase (AT), glucosyltransferase (GT), flavonol synthase (FLS). phytoene synthase (PSY), phytoene desaturase (PDS), carotene isomerase (CRTISO), lycopene β‐cyclase (LCYB), lycopene ε‐cyclase (LCYE), cytochrome P450 carotene β‐hydroxylase (CYP97A), cytochrome P450 carotene ε‐hydroxylase (CYP97C), zeaxanthin epoxidase (ZEP), violaxanthin de‐epoxidase (VDE), and neoxanthin synthase (NXS). Gene expression profile (FPKM) at different stages. Low to high expression is indicated by a change in color from blue (low accumulation) to red (high accumulation).
Paper: Integrated multi‐omic data and analyses reveal the pathways underlying key ornamental traits in carnation flowers. Xiaoni Zhang, et al. Plant Biotechnol J. 2022 Jun;20(6):1182-1196. PMC9129081, F3
Pathway figure: Integrated multi‐omic data and analyses reveal the pathways underlying key ornamental traits in carnation flowers
